An enzyme

Reaction
L-arogenate + oxaloacetate = prephenate + L-aspartate

Reactions in KEGG
Oxaloacetate + L-Arogenate <=> L-Aspartate + Prephenate (R01731)

Substrates
L-arogenate; oxaloacetate

Products
prephenate; L-aspartate

Pathways
Phenylalanine, tyrosine and tryptophan biosynthesis (map00400)
Metabolic pathways (map01100)
Biosynthesis of secondary metabolites (map01110)

The enzyme described above: aspartate---prephenate aminotransferase
EC 2.6.1.78
Class: Transferases > Transferring nitrogenous groups > Transaminases
Systematic name: L-arogenate:oxaloacetate aminotransferase
Also called: prephenate transaminase (ambiguous); PAT (ambiguous); prephenate aspartate aminotransferase; L-aspartate:prephenate aminotransferase

Comment
A pyridoxal-phosphate protein. Glutamate can also act as the amino donor, but more slowly (cf. EC 2.6.1.79, glutamate---prephenate aminotransferase).

Orthologs
bifunctional aspartate aminotransferase and glutamate/aspartate-prephenate aminotransferase (PAT, AAT, K15849): Arabidopsis AAT

History
EC 2.6.1.78 created 2005

References
De-Eknamkul W and Ellis BE. Purification and characterization of prephenate aminotransferase from Anchusa officinalis cell cultures. Arch Biochem Biophys 267:87-94 (1988) PMID:3196038
